Reaction: N-acetyl-L-aspartyl-L-glutamate (MNXM1371055) + L-glutamate (MNXM741173) = N-acetyl-L-aspartyl-L-glutamyl-L-glutamate (MNXM146183) + H2O (WATER)
Mass and charge balanced.
Compounds:
- N-acetyl-L-aspartyl-L-glutamate (MNXM1371055; chebi:76931), C11H13N2O8, charge -3, SMILES CC(=O)N[C@@H](CC(=O)[O-])C(=O)N[C@@H](CCC(=O)[O-])C(=O)[O-]
- L-glutamate (MNXM741173; chebi:29985), C5H8NO4, charge -1, SMILES [NH3+][C@@H](CCC(=O)[O-])C(=O)[O-]
- N-acetyl-L-aspartyl-L-glutamyl-L-glutamate (MNXM146183; chebi:76935), C16H19N3O11, charge -4, SMILES CC(=O)N[C@@H](CC(=O)[O-])C(=O)N[C@@H](CCC(=O)[O-])C(=O)N[C@@H](CCC(=O)[O-])C(=O)[O-]
- H2O (WATER; mnx:WATER), H2O, charge 0, SMILES [H]O[H]

The same reaction in each source database:
- KEGG: N-Acetylaspartylglutamylglutamate + H2O <=> N-Acetylaspartylglutamate + L-Glutamate
- ModelSEED: H2O + N-Acetylaspartylglutamylglutamate = L-Glutamate + NAAG

Names: glutamate carboxypeptidase II
EC numbers: 3.4.17.21 (glutamate carboxypeptidase II)
Source identifiers: KEGG R10688, ModelSEED rxn40430
MetaNetX MNXR114008
